MNXR159085: reaction in the MetaNetX namespace

Reaction: 2-Isocaproyl-CoA (MNXM1093242) + NAD(+) (MNXM8) = 2-Isocaprenoyl-CoA (MNXM1093243) + NADH (MNXM10)
Not balanced or not checked.
Compounds:
- 2-Isocaproyl-CoA (MNXM1093242; biggM:isocapcoa)
- NAD(+) (MNXM8; chebi:57540), C21H26N7O14P2, charge -1, SMILES NC(=O)C1=CC=C[N+]([C@@H]2O[C@H](COP(=O)([O-])OP(=O)([O-])OC[C@H]3O[C@@H](N4C=NC5=C4N=CN=C5N)[C@H](O)[C@@H]3O)[C@@H](O)[C@H]2O)=C1
- 2-Isocaprenoyl-CoA (MNXM1093243; biggM:isocaprecoa)
- NADH (MNXM10; chebi:57945), C21H27N7O14P2, charge -2, SMILES NC(=O)C1=CN([C@@H]2O[C@H](COP(=O)([O-])OP(=O)([O-])OC[C@H]3O[C@@H](N4C=NC5=C4N=CN=C5N)[C@H](O)[C@@H]3O)[C@@H](O)[C@H]2O)C=CC1

The same reaction in each source database:
- BiGG L2OA: Nicotinamide adenine dinucleotide + 2-Isocaproyl-CoA = H+ + Nicotinamide adenine dinucleotide - reduced + 2-Isocaprenoyl-CoA
